ModelSEED model template for mycobacteria. Each reaction is followed by the functional roles that bring it into a model.

alpha-D-Glucose 6-phosphate => Phosphate + 2-Deoxyinosose (rxn15771; gapfilling)
beta-D-Glucose 6-phosphate => Phosphate + 2-Deoxyinosose (rxn15772; gapfilling)
UDP-N-acetylglucosamine + 2-Deoxystreptamine <=> UDP + H+ + 2'-N-Acetylparomamine (rxn15848; gapfilling)
H2O + 2'-N-Acetylparomamine <=> Acetate + H+ + Paromamine (rxn15849; gapfilling)
O2 + H+ + Paromamine => H2O2 + 6'-Dehydro-6'-oxoparomamine (rxn15850; gapfilling)
L-Glutamine + 6'-Dehydro-6'-oxoparomamine <=> 2-Oxoglutaramate + Neamine (rxn15851; gapfilling)
PRPP + Neamine => PPi + 5''-Phosphoribostamycin (rxn15852; gapfilling)
H2O + 5''-Phosphoribostamycin <=> Phosphate + Vistamycin (rxn15853; gapfilling)
UDP-N-acetylglucosamine + Vistamycin <=> UDP + H+ + 2'''-N-Acetyl-6'''-deamino-6'''-hydroxyneomycin C (rxn15854; gapfilling)
H2O + 2'''-N-Acetyl-6'''-deamino-6'''-hydroxyneomycin C <=> Acetate + H+ + 6'''-Deamino-6'''-hydroxyneomycin C (rxn15855; gapfilling)
O2 + H+ + 6'''-Deamino-6'''-hydroxyneomycin C => H2O2 + 6'''-Deamino-6'''-dehydro-6'''-oxoneomycin C (rxn15856; gapfilling)
L-Glutamine + 6'''-Deamino-6'''-dehydro-6'''-oxoneomycin C <=> 2-Oxoglutaramate + Neomycin C (rxn15857; gapfilling)
Neomycin C <=> Neomycin B (rxn15858; gapfilling)
O2 + FMNH2 + gamma-L-Glutamyl-4-aminobutyryl-ACP => H2O + FMN + gamma-L-Glutamyl-4-amino-2-hydroxybutyryl-ACP (rxn15862; gapfilling)
Vistamycin + gamma-L-Glutamyl-4-amino-2-hydroxybutyryl-ACP => 4 H+ + ACP + gamma-L-Glutamyl-butirosin B (rxn15863; gapfilling)
gamma-L-Glutamyl-butirosin B <=> 5-Oxoproline + Butirosin B (rxn15864; gapfilling)
Butirosin B <=> Butirosin A (rxn15865; gapfilling)
UDP-glucose + 2-Deoxystreptamine <=> UDP + H+ + 2'-deamino-2'-hydroxyparomamine (rxn23402; gapfilling)
O2 + 2'-deamino-2'-hydroxyparomamine => H2O2 + 2'-deamino-2'-hydroxy-6'-oxoparomamine (rxn23435; gapfilling)
2-Oxoglutarate + 2'-deamino-2'-hydroxyneamine <=> L-Glutamate + 2'-deamino-2'-hydroxy-6'-oxoparomamine (rxn23406; gapfilling)
ATP + L-Glutamate + ACP <=> ADP + Phosphate + gamma-L-Glutamyl-ACP (rxn15859; gapfilling)
2-Oxoglutarate + Neamine <=> L-Glutamate + 6'-Dehydro-6'-oxoparomamine (rxn23419; gapfilling)
2-Oxoglutarate + Neomycin C <=> L-Glutamate + 6'''-Deamino-6'''-dehydro-6'''-oxoneomycin C (rxn23443; gapfilling)

These steps belong to the pathway Butirosin and neomycin biosynthesis.